Candidate Homo sapiens genes, from OCR of the figure and alias matching: IL36RN, IL6, IL1B, LINC00689, IL17A, TNF, CSF2

Caption: In COVID-19 patients, SARS-CoV-2 may promote hyperinflammation in the lung and exacerbate tissue damage. IL-36-activated inflammatory immune cells (e.g., monocytes, macrophages, neutrophils and pathogenic T cells) produce IL-6, IL-1, IL-17, TNF-α and GM-CSF to further amplify IL-36 responses. IL-36Ra and IL-38, as the natural antagonistic mediators in IL-36 family might be a promising therapeutic target for COVID-19 via inhibiting IL-36 signaling pathway and alleviating pulmonary hyperinflammation.
Paper: The Role of IL-36 in Infectious Diseases: Potential Target for COVID-19?. Xiaofang Wang, et al. Front Immunol. 2021;12:662266. PMC8155493, F2
Pathway figure: IL-36 in Infectious Diseases: Potential Target for COVID-19?
